3,4,5-trichlorophenol
Homo sapiens, Comparative Toxicogenomics Database, MeSH C534098

3,4,5-trichlorophenol results in decreased activity of protein:
- SULT1A1, SULT1A3, SULT1B1, SULT1E1 (PMID 39855580)

3,4,5-trichlorophenol affects the activity of protein:
- TP53 (PMID 35435491)

Effects on cell and tissue processes:
- 3,4,5-trichlorophenol metabolite affects ATP biosynthetic process, in HCT116 Cells (PMID 35435491)
